Type: synthetic organic

Targets:
- Adenosine deaminase [ADA] (inhibitor, inhibition, selective; pKi 8.8; human; PMID 849330)
- phosphodiesterase 2A [PDE2A] (inhibitor, inhibition, selective; pIC50 5.3; human; PMID 8730511)

Ligand: EHNA